Organism: Homo sapiens
Assembly: Heterotrimer.

Components:
- COL4A5 (Collagen alpha-5(IV) chain, UniProt P29400), 1 copy
- COL4A4 (Collagen alpha-4(IV) chain, UniProt P53420), 1 copy
- COL4A3 (Collagen alpha-3(IV) chain, UniProt Q01955), 1 copy

Reactome: R-HSA-215984, R-HSA-2127428, R-HSA-2468137
Evidence: biological system reconstruction evidence based on inference from background scientific knowledge used in manual assertion (ECO:0005547)
References: PMID 1916105, PMID 17876790, PMID 29853175

Complex: Collagen type IV trimer variant 3
Complex Portal accession: CPX-1725
Also called: Type IV collagen variant 3

Basement membranes are formed by a fine network of collagen IV fibres that are laced together and entrap large associated molecules.

Properties: This assembly process requires lateral interactions between triple helices at two levels. In the short N-terminal triple-helical 7S domain, four triple helical domains from four different molecules assemble head to tail to form the structure known as a spider whose legs are made of a long triple helical region made of several triple helical domains interrupted by short nontriple helical sequences. In the tissue the molecules interact laterally by this region in a staggered fashion. Finally, interactions of nontriple helical COOH-terminal NC1 domains (IPR001442) to form dimers are responsible for tail-to-tail binding of type IV molecules.

Gene Ontology: collagen type IV trimer (GO:0005587); collagen fibril organization (GO:0030199); extracellular matrix structural constituent (GO:0005201)